MNXR160975: Phospholipase A2 (16:1(9Z)/18:0) (phosphatidylethanolamine)

Reaction: Phosphatidylethanolamine(16:1(9Z)/18:0) (MNXM1093857) + H2O (WATER) = octadecanoate (MNXM236) + a 1-acyl-sn-glycero-3-phosphoethanolamine (n-C16:1) (MNXM6601)
Not balanced or not checked.
Compounds:
- Phosphatidylethanolamine(16:1(9Z)/18:0) (MNXM1093857; biggM:pe1619Z180)
- H2O (WATER; mnx:WATER), H2O, charge 0, SMILES [H]O[H]
- octadecanoate (MNXM236; chebi:25629), C18H35O2, charge -1, SMILES CCCCCCCCCCCCCCCCCC(=O)[O-]
- a 1-acyl-sn-glycero-3-phosphoethanolamine (n-C16:1) (MNXM6601; metacycM:CPD0-2151), C21H42NO7P, charge 0, SMILES CCCCCCCCC=CCCCCCC(=O)OC[C@@H](O)COP(=O)([O-])OCC[NH3+]

The same reaction in each source database:
- BiGG PLA2PE_HDE_STC_c (Phospholipase A2 (16:1(9Z)/18:0) (phosphatidylethanolamine)): H+ + Octadecanoate (n-C18:0) + 1-Acyl-sn-glycero-3-phosphoethanolamine (n-C16:1) = H2O H2O + Phosphatidylethanolamine(16:1(9Z)/18:0)
